Lipid Peroxides
Eriocheir sinensis, Comparative Toxicogenomics Database, MeSH D008054

Effects on cell and tissue processes:
- [cyanoginosin LR affects lipid catabolic process] which results in increased abundance of Lipid Peroxides, in Hepatopancreas (PMID 33977345)
